Organism: Homo sapiens

Regulation collected from pathway and interaction resources:
- [this gene product] ([this gene product]) activates [this gene product] [DIP, HINT, HPRD, IntAct, Kinexus, MPPI, NetPath, PhosphoSite, SIGNOR, dbPTM, iPTMnet, phosphoELM; PMID 21645859, 11448933, 11591350, 12138114, 14501110, 17586502, 18501599, 19041240, 20545947, 21414779, 24900194, 26951750, 32275863, 32459985, 36335114, 38182007, 16037379, 16793764, 7537849, 7559478, 8550552, 8940173, 8972223, 9480911, 1316909, 19047149, 10786694, 15611085, 18566589, 7493944, 7588225, 7673254, 7798258, 7834637, 11694888, 18083107, 18691976, 19369195]
- IGF1 (Insulin-like growth factor 1) activates [this gene product] [CA1, CellCall, CellChatDB, CellPhoneDB, CellTalkDB, Cui2007, DIP, DLRP, Fantom5, Guide2Pharma, HINT, HPMR, HPRD, ICELLNET, IntAct, KEGG, KEGG-MEDICUS, Kirouac2010, REACH, Ramilowski2015, SIGNOR, SPIKE, STRING, SignaLink3, Sparser, UniProt, Wang, connectomeDB2020, iTALK, scConnect; PMID 8408032, 14604834, 2877871, 1852007, 11287679, 21645859, 26027733, 29483580, 35660159, 8452530, 185, 19258508, 23675206, 32849999, 19029956, 21798082, 12067807, 21071413, 23331499]
- PRKCD (Protein kinase C delta type) inhibits [this gene product] [ACSN, HPRD, PhosphoPoint; PMID 11313945, 11447289, 11940581, 12040186, 12845332, 14585353, 15567848, 16488589, 17496910, 19568798, 19615955, 21386996, 6321473, 8321321, 11884618]
- PRKCA (Protein kinase C alpha type) inhibits [this gene product] [ACSN; PMID 11313945, 11447289, 11940581, 12040186, 12845332, 14585353, 15567848, 16488589, 17496910, 19568798, 19615955, 21386996, 6321473, 8321321]
- SRC (Proto-oncogene tyrosine-protein kinase Src) activates [this gene product] [BEL-Large-Corpus, HPRD, HPRD-phos, PhosphoPoint, PhosphoSite, RLIMS-P, SIGNOR, Wang, iPTMnet, phosphoELM; PMID 17016520, 17389395, 18691976, 20068231, 8940173, 7537849, 7559478, 8550552, 9480911, 15212693, 23472139, 7493944]
- IGF2 (Insulin-like growth factor 2) activates [this gene product] [CellCall, CellChatDB, CellPhoneDB, CellTalkDB, Fantom5, Guide2Pharma, HINT, HPRD, ICELLNET, KEGG, KEGG-MEDICUS, REACH, Ramilowski2015, Reactome, SIGNOR, SPIKE, SignaLink3, UniProt, connectomeDB2020, iTALK, scConnect; PMID 14604834, 9972281, 32459985, 33961781, 30231881, 22810696, 20980691, 11867533, 23331499]
- MDM2 (E3 ubiquitin-protein ligase Mdm2) activates (majority of sources) or inhibits [this gene product] [BioGRID, HINT, HPRD, Lit-BM-17, SIGNOR, SignaLink3, Wang; PMID 28092675, 36042202, 18632619, 20195357, 12821780, 19165858, 25241761, 17303558, 23331499]
- SHC1 (SHC-transforming protein 1) activates [this gene product] [DIP, HINT, InnateDB, LMPID, Lit-BM-17, SPIKE, Wang; PMID 7559507, 14764897, 15629149, 8776723, 7537849, 7541045, 16113100, 24051437, 17145710]
- GRB10 (Growth factor receptor-bound protein 10) inhibits [this gene product] [DOMINO, HINT, HPRD, KEGG, Lit-BM-17, SIGNOR, SPIKE, Wang; PMID 9506989, 8621530, 8764099, 8776723, 9369444, 12697834, 19165858, 21659604]
- INSR (Insulin receptor) acts on [this gene product] [HINT, HPRD, IntAct, Li2012, NetworKIN, REACH; PMID 26027733, 34591642, 35384245, 35660159, 7895674, 17570479, 30682326]
- PTPN1 (Tyrosine-protein phosphatase non-receptor type 1) activates (majority of sources) or inhibits [this gene product] [BioGRID, DEPOD, DOMINO, HINT, HPRD, IntAct, Lit-BM-17, SIGNOR, SPIKE, SignaLink3; PMID 8999839, 8702689, 15976035, 16926280, 11884589, 23331499]
- PTPN11 (Tyrosine-protein phosphatase non-receptor type 11) activates [this gene product] [HINT, HPRD, IntAct, Lit-BM-17, SignaLink3, Wang; PMID 28065597, 7642582, 8895367, 10082579, 11779860, 23331499]
- NEDD4 (E3 ubiquitin-protein ligase NEDD4) activates (majority of sources) or inhibits [this gene product] [HPRD, SignaLink3, Wang; PMID 12697834, 18988627, 19165858, 21071413, 23331499]
- PTEN (Phosphatidylinositol 3,4,5-trisphosphate 3-phosphatase and dual-specificity protein phosphatase PTEN) activates [this gene product] [ACSN, Wang; PMID 10648629, 12040186, 15584861, 16288286, 17218262]
- ESR1 (Estrogen receptor) activates [this gene product] [BioGRID, HPRD, InnateDB, Wang; PMID 26348925, 10749889, 16113100, 14764897]
- INS (Insulin) activates [this gene product] [CellCall, CellTalkDB, Cellinker, Fantom5, HINT, HPRD, ICELLNET, Ramilowski2015, SIGNOR, SignaLink3, Wang, connectomeDB2020, iTALK; PMID 1851182, 32275863, 18988627, 23331499]
- RACK1 (Small ribosomal subunit protein RACK1) inhibits [this gene product] [BioGRID, HINT, HPRD, InnateDB, SignaLink3, Wang; PMID 11884618, 16382134, 11964397, 23331499]
- CBL (E3 ubiquitin-protein ligase CBL) inhibits [this gene product] [ACSN, HPRD, Wang; PMID 10514377, 17635922, 18632619]
- CBLB (E3 ubiquitin-protein ligase CBL-B) inhibits [this gene product] [ACSN, SIGNOR, Wang; PMID 10514377, 17635922, 24885194]
- JAK2 (Tyrosine-protein kinase JAK2) inhibits [this gene product] [HINT, HPRD, InnateDB, Wang; PMID 10747872, 9492017, 25211187]
- SOCS2 (Suppressor of cytokine signaling 2) activates [this gene product] [HPRD, Lit-BM-17, SignaLink3; PMID 9727029, 16574995, 23331499]
- CAMP (Cathelicidin antimicrobial peptide) acts on [this gene product] [CellTalkDB, Fantom5, InnateDB, STRING, iTALK; PMID 32196115, 21685939]
- CBLC (E3 ubiquitin-protein ligase CBL-C) inhibits [this gene product] [ACSN, Wang; PMID 10514377, 17635922]
- IRS4 (Insulin receptor substrate 4) activates [this gene product] [HINT, HPRD, Wang; PMID 11316748, 9553137]
- KL (Klotho) inhibits [this gene product] [HPRD, KEGG, SPIKE; PMID 18762812, 17684529]
- ARHGEF12 (Rho guanine nucleotide exchange factor 12) acts on [this gene product] [CA1, Cui2007, DOMINO, HPRD, IntAct, Lit-BM-17, PDZBase, SPIKE, Wang; PMID 11724822]
- CDH1 (Cadherin-1) inhibits [this gene product] [CellTalkDB, Fantom5, Ramilowski2015, STRING, Wang, connectomeDB2020, iTALK; PMID 22479204]
- CSK (Tyrosine-protein kinase CSK) acts on [this gene product] [HPRD, Lit-BM-17, PhosphoPoint, Wang; PMID 10026153]
- DCN (Decorin) acts on [this gene product] [Cellinker; PMID 23350913]
- EGFR (Epidermal growth factor receptor) inhibits [this gene product] [BioGRID, Wang; PMID 17047074]
- GNAI2 (Guanine nucleotide-binding protein G(i) subunit alpha-2) acts on [this gene product] [CellTalkDB, Fantom5, HPRD, Ramilowski2015, connectomeDB2020, iTALK; PMID 11120746]
- GPC3 (Glypican-3) acts on [this gene product] [CellTalkDB, Cellinker, Fantom5, Ramilowski2015, connectomeDB2020, iTALK, talklr; PMID 18413366]
- GRK2 (G protein-coupled receptor kinase 2) inhibits [this gene product] [PhosphoSite, SIGNOR, iPTMnet; PMID 22509025]
- GRK6 (G protein-coupled receptor kinase 6) inhibits [this gene product] [PhosphoSite, SIGNOR, iPTMnet; PMID 22509025]
- MAP3K5 (Mitogen-activated protein kinase kinase kinase 5) acts on [this gene product] [HPRD, PhosphoPoint; PMID 12556535]
- MET (Hepatocyte growth factor receptor) acts on [this gene product] [Cellinker; PMID 28536399]
- PRKD1 (Serine/threonine-protein kinase D1) acts on [this gene product] [HPRD, PhosphoPoint; PMID 11884618]
- PTK2 (Focal adhesion kinase 1) activates [this gene product] [SIGNOR; PMID 19545541]
- SNX5 (Sorting nexin-5) inhibits [this gene product] [SIGNOR; PMID 32150533]
- SNX6 (Sorting nexin-6) inhibits [this gene product] [SIGNOR; PMID 32150533]
- TP53 (Cellular tumor antigen p53) inhibits [this gene product] [BEL-Large-Corpus, Wang; PMID 19738076]
- Signalling regulators without a cited paper, each activates [this gene product]: BRCA1, EGF, EHMT1, FGF1, FGF10, FGF11, FGF12, FGF13, FGF14, FGF16, FGF17, FGF18, FGF19, FGF2, FGF20, FGF21, FGF22, FGF23, FGF3, FGF4, FGF5, FGF6, FGF7, FGF8, FGF9, FN1, HGF, ITGAV, ITGB3, KLF6, MME, PDGFA, PDGFB, PDGFC, PDGFD, PELP1, PGF, PRL, TGFA, VEGFA, VEGFB, VEGFC, VEGFD [Wang]; KITLG [KEGG]
- Signalling regulators without a cited paper, each inhibits [this gene product]: CTNNA1, CTNNB1, CTNND1, ITCH, NEDD4L, PTPRF, RNF41, SMURF1, SMURF2, TRAF6, WT1, WWP1 [Wang]; PPP4R1 [KEGG]
- TP53 (Cellular tumor antigen p53) represses transcription of [this gene product] [ExTRI, GEREDB, NTNU.Curated, PAZAR, ReMap, RegNetwork, TRED, TRRUST, DoRothEA confidence A; PMID 10023442, 11001824, 12089352, 12444079, 15131018, 16181796, 17014845, 17097318, 17600529, 20633551, 22033326, 24205274, 8710868]
- SP1 (Transcription factor Sp1) induces transcription of [this gene product] [ExTRI, ReMap, RegNetwork, TFactS, TRED, TRRUST, DoRothEA confidence A; PMID 10720440, 10982795, 15345673, 17014845, 17049831, 17170218, 17486080, 21447702, 7491107, 7497000]
- WT1 (Wilms tumor protein) represses transcription of [this gene product] [DoRothEA-A, ExTRI, HTRI, HTRIdb, RegNetwork, TRED, TRRUST, DoRothEA confidence A; PMID 10499530, 11001824, 11896622, 12444079, 15345673, 16698800, 7497000, 7791758, 8390684, 9076342]
- ESR1 (Estrogen receptor) induces transcription of [this gene product] [ExTRI, GEREDB, HTRIdb, PAZAR, ReMap, DoRothEA confidence B; PMID 10982795, 15595626, 16087727, 17170218, 19250214, 20021813, 24281069, 18414489]
- AR (Androgen receptor) induces transcription of [this gene product] [DoRothEA-A, ExTRI, HTRIdb, ReMap, TRRUST, DoRothEA confidence A; PMID 15033751, 17202144, 19250214, 19318566, 20610535]
- MYB (Transcriptional activator Myb) induces transcription of [this gene product] [ExTRI, GEREDB, ReMap, RegNetwork, TRED, DoRothEA confidence B; PMID 10465027, 19427836, 23675407]
- NFKB1 complex represses transcription of [this gene product] [ExTRI, NTNU.Curated; PMID 17049831, 18178561, 23416929]
- NFKB1+NFKB2 complex represses transcription of [this gene product] [ExTRI, NTNU.Curated; PMID 17049831, 18178561, 23416929]
- NFKB1+REL complex represses transcription of [this gene product] [ExTRI, NTNU.Curated; PMID 17049831, 18178561, 23416929]
- NFKB1+RELA complex represses transcription of [this gene product] [ExTRI, NTNU.Curated; PMID 17049831, 18178561, 23416929]
- NFKB1+RELB complex represses transcription of [this gene product] [ExTRI, NTNU.Curated; PMID 17049831, 18178561, 23416929]
- NFKB2 complex represses transcription of [this gene product] [ExTRI, NTNU.Curated; PMID 17049831, 18178561, 23416929]
- NFKB2+REL complex represses transcription of [this gene product] [ExTRI, NTNU.Curated; PMID 17049831, 18178561, 23416929]
- NFKB2+RELA complex represses transcription of [this gene product] [ExTRI, NTNU.Curated; PMID 17049831, 18178561, 23416929]
- NFKB2+RELB complex represses transcription of [this gene product] [ExTRI, NTNU.Curated; PMID 17049831, 18178561, 23416929]
- REL complex represses transcription of [this gene product] [ExTRI, NTNU.Curated; PMID 17049831, 18178561, 23416929]
- RELA complex represses transcription of [this gene product] [ExTRI, NTNU.Curated; PMID 17049831, 18178561, 23416929]
- RELA+RELB complex represses transcription of [this gene product] [ExTRI, NTNU.Curated; PMID 17049831, 18178561, 23416929]
- RELB complex represses transcription of [this gene product] [ExTRI, NTNU.Curated; PMID 17049831, 18178561, 23416929]
- REL+RELA complex represses transcription of [this gene product] [ExTRI, NTNU.Curated; PMID 17049831, 18178561, 23416929]
- REL+RELB complex represses transcription of [this gene product] [ExTRI, NTNU.Curated; PMID 17049831, 18178561, 23416929]
- BRCA1 (Breast cancer type 1 susceptibility protein) induces transcription of [this gene product] [TRRUST; PMID 11001824, 19223505]
- EGR1 (Early growth response protein 1) induces transcription of [this gene product] [ExTRI, NTNU.Curated, PAZAR, DoRothEA confidence D; PMID 19965784, 22115966]
- KLF6 (Krueppel-like factor 6) induces transcription of [this gene product] [ExTRI, GEREDB, ReMap, TRRUST, DoRothEA confidence B; PMID 15131018, 18174288]
- NKX3-1 (Homeobox protein Nkx-3.1) activates (majority of sources) or inhibits [this gene product] [GOA, TRRUST, DoRothEA confidence D; PMID 18360715, 22179513]
- VHL (von Hippel-Lindau disease tumor suppressor) represses transcription of [this gene product] [TRRUST; PMID 17486080, 19509240]
- ATM (Serine-protein kinase ATM) regulates transcription of [this gene product] [TRRUST; PMID 11172010]
- E2F1 (Transcription factor E2F1) induces transcription of [this gene product] [PAZAR, ReMap, TFactS, DoRothEA confidence B; PMID 19703789]
- FOXO1 (Forkhead box protein O1) induces transcription of [this gene product] [ExTRI, JASPAR, NTNU.Curated, ReMap, DoRothEA confidence C; PMID 11735247]
- FOXP3 (Forkhead box protein P3) regulates transcription of [this gene product] [HTRIdb; PMID 20554955]
- PBX1 (Pre-B-cell leukemia transcription factor 1) induces transcription of [this gene product] [Pavlidis2021; PMID 17082260]
- PGR (Progesterone receptor) induces transcription of [this gene product] [ExTRI, NTNU.Curated, ReMap, DoRothEA confidence D; PMID 14534541]
- RELA (Transcription factor p65) represses transcription of [this gene product] [ExTRI, NTNU.Curated, ReMap, DoRothEA confidence D; PMID 23416929]
- Transcription factors without a cited paper, each regulates transcription of [this gene product]: TFAP2A [ReMap, RegNetwork, TRED, DoRothEA confidence B]
- hsa-miR-223-3p targets the mRNA of [this gene product] [miRTarBase, ncRDeathDB; PMID 22073238, 24324762, 24816316, 31450504, 24250812, 24307738]
- hsa-miR-99a targets the mRNA of [this gene product] [miRTarBase; PMID 21687694, 21878637, 23503464, 26455324, 28315335, 32526811]
- hsa-miR-100 targets the mRNA of [this gene product] [miRTarBase, ncRDeathDB; PMID 21643012, 21654750, 24030073, 32606920, 25026290]
- hsa-miR-378a-3p targets the mRNA of [this gene product] [miRTarBase, ncRDeathDB; PMID 23625957, 32754282, 24412052, 25427715]
- hsa-miR-139 targets the mRNA of [this gene product] [miRTarBase; PMID 22580051, 24942287, 26097570]
- hsa-miR-145 targets the mRNA of [this gene product] [miRTarBase, ncRDeathDB; PMID 19391107, 24999188, 25609710]
- hsa-miR-223-5p targets the mRNA of [this gene product] [miRTarBase, ncRDeathDB; PMID 25875646, 24250812, 24307738]
- hsa-miR-497 targets the mRNA of [this gene product] [miRTarBase, ncRDeathDB; PMID 22710713, 23453369, 24667580]
- hsa-miR-503 targets the mRNA of [this gene product] [miRTarBase, ncRDeathDB; PMID 24378652, 24931256, 27366090]
- hsa-let-7b-5p targets the mRNA of [this gene product] [miRTarBase; PMID 23482325, 35111808]
- hsa-miR-122a;hsa-miR-122 targets the mRNA of [this gene product] [miRTarBase; PMID 19726678, 23056576]
- hsa-miR-133a-3p targets the mRNA of [this gene product] [miRTarBase; PMID 24127040, 25780292]
- hsa-miR-133b targets the mRNA of [this gene product] [miRTarBase; PMID 19695767, 24391788]
- hsa-miR-143 targets the mRNA of [this gene product] [miRTarBase, ncRDeathDB; PMID 25492481, 32368046]
- hsa-miR-145-3p targets the mRNA of [this gene product] [miRTarBase, ncRDeathDB; PMID 33542215, 24999188]
- hsa-miR-150-3p targets the mRNA of [this gene product] [miRTarBase; PMID 23675407, 33723215]
- hsa-miR-194-5p targets the mRNA of [this gene product] [miRTarBase, ncRDeathDB; PMID 20979124, 25096247]
- hsa-miR-494-3p targets the mRNA of [this gene product] [miRTarBase; PMID 26695144, 27735036]
- hsa-miR-503-3p targets the mRNA of [this gene product] [ncRDeathDB; PMID 24378652, 24931256]
- hsa-miR-7-5p targets the mRNA of [this gene product] [miRTarBase; PMID 20819078, 22614005]
- hsa-let-7b* targets the mRNA of [this gene product] [miRTarBase; PMID 31819522]
- hsa-let-7c-5p targets the mRNA of [this gene product] [miRTarBase; PMID 23503464]
- hsa-let-7e-5p targets the mRNA of [this gene product] [miRTarBase; PMID 24582811]
- hsa-let-7i targets the mRNA of [this gene product] [ncRDeathDB; PMID 25305490]
- hsa-let-7i* targets the mRNA of [this gene product] [ncRDeathDB; PMID 25305490]
- hsa-miR-100* targets the mRNA of [this gene product] [ncRDeathDB; PMID 25026290]
- hsa-miR-125b-2* targets the mRNA of [this gene product] [miRTarBase; PMID 23503464]
- hsa-miR-133a-5p targets the mRNA of [this gene product] [miRTarBase; PMID 31736422]
- hsa-miR-140 targets the mRNA of [this gene product] [miRTarBase; PMID 36243800]
- hsa-miR-143* targets the mRNA of [this gene product] [ncRDeathDB; PMID 25492481]
- hsa-miR-150 targets the mRNA of [this gene product] [miRTarBase; PMID 33723215]
- hsa-miR-152-3p targets the mRNA of [this gene product] [miRTarBase; PMID 22935141]
- hsa-miR-153-3p targets the mRNA of [this gene product] [miRTarBase; PMID 34036380]
- hsa-miR-15b-3p targets the mRNA of [this gene product] [miRTarBase; PMID 27896672]
- hsa-miR-16 targets the mRNA of [this gene product] [miRTarBase; PMID 23507142]
- hsa-miR-181b-5p targets the mRNA of [this gene product] [miRTarBase; PMID 23431408]
- hsa-miR-185 targets the mRNA of [this gene product] [miRTarBase; PMID 24014023]
- hsa-miR-194-3p targets the mRNA of [this gene product] [ncRDeathDB; PMID 25096247]
- hsa-miR-21 targets the mRNA of [this gene product] [miRTarBase; PMID 24161401]
- hsa-miR-26b-5p targets the mRNA of [this gene product] [miRTarBase; PMID 24161401]
- hsa-miR-298 targets the mRNA of [this gene product] [ncRDeathDB; PMID 23360399]
- hsa-miR-323a-5p targets the mRNA of [this gene product] [ncRDeathDB; PMID 25556445]
- hsa-miR-328-3p targets the mRNA of [this gene product] [ncRDeathDB; PMID 22392900]
- hsa-miR-328-5p targets the mRNA of [this gene product] [ncRDeathDB; PMID 22392900]
- hsa-miR-335 targets the mRNA of [this gene product] [miRTarBase; PMID 21618216]
- hsa-miR-338 targets the mRNA of [this gene product] [miRTarBase; PMID 32945416]
- hsa-miR-368;hsa-miR-376c targets the mRNA of [this gene product] [miRTarBase; PMID 22747855]
- hsa-miR-375-3p targets the mRNA of [this gene product] [ncRDeathDB; PMID 25184138]
- hsa-miR-376a-3p targets the mRNA of [this gene product] [miRTarBase; PMID 22747855]
- hsa-miR-378;hsa-miR-378* targets the mRNA of [this gene product] [ncRDeathDB; PMID 24412052]
- hsa-miR-383-5p targets the mRNA of [this gene product] [miRTarBase; PMID 23564324]
- hsa-miR-4458 targets the mRNA of [this gene product] [miRTarBase; PMID 27347338]
- hsa-miR-486 targets the mRNA of [this gene product] [miRTarBase; PMID 23980150]
- hsa-miR-497-3p targets the mRNA of [this gene product] [ncRDeathDB; PMID 24667580]
- hsa-miR-625 targets the mRNA of [this gene product] [miRTarBase; PMID 32847606]
- hsa-miR-630 targets the mRNA of [this gene product] [miRTarBase; PMID 23675407]
- hsa-miR-7-1* targets the mRNA of [this gene product] [miRTarBase; PMID 27448964]
- hsa-miR-885-5p targets the mRNA of [this gene product] [miRTarBase; PMID 26554827]
- hsa-miR-939-5p targets the mRNA of [this gene product] [miRTarBase; PMID 31545400]
- hsa-miR-98 targets the mRNA of [this gene product] [miRTarBase; PMID 38504194]
- hsa-miR-99b-5p targets the mRNA of [this gene product] [miRTarBase; PMID 26297545]
- 11640390 inhibits [this gene product] [SIGNOR; PMID 24712877]
- Small molecules without a cited paper, each acts on [this gene product]: 10113978, 11626560, 123631, 176870, 25141092, 2733526, 57379345, 60198 [CancerDrugsDB]
- Phosphorylation at Tyr973 by [this gene product] [BEL-Large-Corpus, HPRD, KEA, PhosphoSite, SIGNOR, phosphoELM; PMID 8550552, 8940173, 15212693, 7493944]; SRC [HPRD, KEA, PhosphoSite, SIGNOR, phosphoELM; PMID 17016520, 8940173, 8550552]
- Phosphorylation at Tyr980 by [this gene product] [BEL-Large-Corpus, HPRD, KEA, PhosphoSite, SIGNOR, phosphoELM; PMID 7537849, 7559478, 8550552, 8940173, 15212693, 7493944]; SRC [HPRD, KEA, PhosphoSite, SIGNOR, phosphoELM; PMID 8940173, 7537849, 7559478, 8550552]
- Phosphorylation at Ser982 by [this gene product] [PhosphoSite]
- Phosphorylation at Tyr1161 by [this gene product] [BEL-Large-Corpus, HPRD, KEA, PhosphoSite, RLIMS-P, SIGNOR, phosphoELM; PMID 16793764, 8550552, 8940173, 15212693, 20668531, 24039934, 26191041, 7493944]; SRC [HPRD, KEA, PhosphoSite, SIGNOR, phosphoELM; PMID 17016520, 18691976, 8940173, 8550552, 7493944]
- Phosphorylation at Tyr1165 by [this gene product] [BEL-Large-Corpus, HPRD, KEA, PhosphoSite, RLIMS-P, SIGNOR, phosphoELM; PMID 16793764, 8550552, 8940173, 15212693, 23472139, 25474488, 26041671, 7493944]; SRC [BEL-Large-Corpus, HPRD, KEA, PhosphoSite, SIGNOR, phosphoELM; PMID 17016520, 17389395, 18691976, 20068231, 8940173, 8550552, 15212693, 7493944]
- Phosphorylation at Tyr1166 by [this gene product] [BEL-Large-Corpus, HPRD, KEA, PhosphoSite, RLIMS-P, SIGNOR, phosphoELM; PMID 16793764, 8550552, 8940173, 15212693, 24039934, 26170015, 26515601, 7493944]; SRC [BEL-Large-Corpus, HPRD, KEA, PhosphoSite, RLIMS-P, SIGNOR, phosphoELM; PMID 8940173, 8550552, 15212693, 23472139, 7493944]
- Phosphorylation at Ser1278 by GRK2 [PhosphoSite, SIGNOR; PMID 22509025]
- Phosphorylation at Tyr1280 by [this gene product] [BEL-Large-Corpus, HPRD, KEA, PhosphoSite, phosphoELM; PMID 8940173, 8972223, 15212693]
- Phosphorylation at Tyr1281 by [this gene product] [BEL-Large-Corpus, HPRD, KEA, PhosphoSite, phosphoELM; PMID 8550552, 8972223, 15212693]
- Phosphorylation at Ser1321 by GRK6 [PhosphoSite, SIGNOR; PMID 22509025]
- Phosphorylation at Tyr1346 by [this gene product] [BEL-Large-Corpus, HPRD, KEA, PhosphoSite, SIGNOR, phosphoELM; PMID 16037379, 8550552, 8940173]; SRC [SIGNOR; PMID 7493944]
- Binding partners, no direction known: KCNIP3 [HuRI, IntAct; PMID 25416956, 32296183]

Intercellular roles and location: adhesion, cell adhesion, cell surface, extracellular, intracellular, plasma membrane, plasma membrane transmembrane, receptor, transmembrane, transmembrane predicted
SIGNOR pathways: Colorectal Carcinoma; EBV infection; GPCR_CRC; GPCR_HCC; Hepatocellular Tumor; Rhabdomyosarcoma
NetPath pathways: Leptin; Thyroid-stimulating hormone (TSH)
SignaLink pathways: Receptor tyrosine kinase

Target: IGF1R
Identifier: P08069
Protein name: Insulin-like growth factor 1 receptor